Pathway figure: Molecular mechanisms that regulate ionotropic glutamate receptor distribution during hippocampal mGluR-LTD induction and expression
Paper: Metabotropic Glutamate Receptor-Mediated Long-Term Depression: Molecular Mechanisms. Clare M. Gladding, et al. Pharmacol Rev. 2009 Dec;61(4):395-412. PMC2802426, F1
Text mining of the figure suggests these Homo sapiens genes: PSD, MAP1B, ARC

Caption: Schematic model of the molecular mechanisms that regulate ionotropic glutamate receptor distribution during hippocampal mGluR-LTD induction and expression. Activation of group I mGluRs leads to dephosphorylation and activation of STEP, which transiently dephosphorylates tyrosine (Y) residues in GluA2-containing AMPARs at the PSD. This may trigger lateral diffusion of AMPARs to extrasynaptic endocytic zones from which internalization occurs. It is likely that upon internalization, AMPARs are rephosphorylated by PTKs and retained at intracellular compartments until recycled or degraded. In parallel to STEP activation, group I mGluR activation can stimulate ERK1/2 and p38 MAPK signaling pathways via G-protein release and activation of the small GTPase Rap. ERK1/2 activation could stimulate calpain proteolysis of NMDAR and AMPAR subunit C-termini, which facilitates loss of synaptic receptors. Protease involvement is also exemplified by TACE, which cleaves NPR and allows it to cluster with AMPARs and other NPs in endocytic vesicles. Activation of the p38 MAPK signaling pathway stimulates the formation of the GDI-Rab5 complex, which also mediates AMPAR endocytosis. mGluR-LTD involves regulation of gene transcription and protein translation via the activation of signaling pathways such as p38 MAPK and ERK. Protein synthesis up-regulated includes STEP, FMRP, Arc/Arg3.1, and MAP1B, which are all involved in regulation of AMPAR internalization. After synthesis, FMRP is rapidly degraded such that it can no longer inhibit translation of specific mRNAs such as Arc/Arg3.1 and can no longer down-regulate AMPAR endocytosis. Arc/Arg3.1 forms a complex with endophilin2/3 (Endo) and dynamin (Dyn), which facilitates AMPAR internalization. MAP1B also promotes receptor endocytosis by sequestering the scaffolding protein GRIP away from the PSD such that AMPAR synaptic stabilization is reduced. The dotted line corresponds to a postulated pathway involved in mGluR-LTD, solid arrows relate to confirmed molecular mechanisms that promote AMPAR internalization, and the inhibitory arrows refer to pathways that are down-regulating protein synthesis or receptor endocytosis. Figure is based on data described in and .
